EC 3.2.1.39: glucan endo-1,3-beta-D-glucosidase (BRENDA) (part 3 of 9)
Reaction: hydrolysis of (1->3)-beta-D-glucosidic linkages in (1->3)-beta-D-glucans

Protein in Vitis vinifera: VIT_06s0061g00120 (A7PQW3), VIT_08s0007g06060 (F6HLL8), Q9M563 [Mestre 2017a]; VIT_06s0061g00120 (A7PQW3), VIT_08s0007g06060 (F6HLL8), Q9M563 (VIT_06s0061g00120 (A7PQW3): isoform EGase2; VIT_08s0007g06060 (F6HLL8): isoform EGase3; Q9M563: isoform EGase1) [Mestre 2017b]; studied in [Xu 2016]
Substrates and products in Vitis vinifera: laminarin + H2O -> laminoarioligosaccharides [Mestre 2017a]; laminarin + H2O -> ? [Mestre 2017b]
KM in Vitis vinifera: 0.081 mM for Laminarin (pH 5.4, 37°C) [Mestre 2017a, Mestre 2017b]; 0.147 mM for Laminarin (pH 5.4, 37°C) [Mestre 2017a, Mestre 2017b]; 0.228 mM for Laminarin (pH 5.4, 37°C) [Mestre 2017a, Mestre 2017b]
kcat in Vitis vinifera: 3 s-1 for Laminarin (pH 5.4, 37°C) [Mestre 2017a, Mestre 2017b]; 34 s-1 for Laminarin (pH 5.4, 37°C) [Mestre 2017a, Mestre 2017b]; 92 s-1 for Laminarin (pH 5.4, 37°C) [Mestre 2017a, Mestre 2017b]
kcat/KM in Vitis vinifera: 40 mM-1 s-1 for Laminarin (pH 5.4, 37°C) [Mestre 2017a, Mestre 2017b]; 230 mM-1 s-1 for Laminarin (pH 5.4, 37°C) [Mestre 2017a, Mestre 2017b]; 400 mM-1 s-1 for Laminarin (pH 5.4, 37°C) [Mestre 2017a, Mestre 2017b]
Function in Vitis vinifera: physiological function (isoform EGase3 shows a strong anti-Plasmopara viticola activity, the causal agent of downy mildew) [Mestre 2017a]
Expression in Vitis vinifera: up-regulated (expression is induced during infection by Plasmopara viticola) [Mestre 2017a]; up-regulated (expression is induced by Plasmapora viticola infection) [Mestre 2017b]; up-regulated (enzyme expression peaks at 48 h in chitosan-treated cells) [Xu 2016]
Subunits in Vitis vinifera: x * 37092, calculated [Mestre 2017a]; x * 37502, calculated [Mestre 2017a]; x * 41286, calculated [Mestre 2017a]; x * 37000, SDS-PAGE, x * 37100, calculated [Mestre 2017b]; x * 39000, SDS-PAGE, x * 38500, calculated [Mestre 2017b]
Molecular weight in Vitis vinifera: 37092 Da [Mestre 2017a]; 37502 Da [Mestre 2017a]; 41286 Da [Mestre 2017a]
pH optimum in Vitis vinifera: 5 [Mestre 2017b]; 5.5 [Mestre 2017b]
Temperature optimum in Vitis vinifera: 40 °C [Mestre 2017b]
pI in Vitis vinifera: 4.9 (calculated) [Mestre 2017a, Mestre 2017b]; 9.4 (calculated) [Mestre 2017a, Mestre 2017b]; 9.5 (calculated) [Mestre 2017a, Mestre 2017b]
Cloning in Vitis vinifera: expression in Escherichia coli [Mestre 2017b]
Application in Vitis vinifera: agriculture (isoform EGase3 shows strong antimicrobial activity against germinated spores of Plasmopara viticola) [Mestre 2017b]
Names used in Vitis vinifera: EGase1 [Mestre 2017a, Mestre 2017b]; EGase2 [Mestre 2017a, Mestre 2017b]; EGase3 [Mestre 2017a, Mestre 2017b]; VIT_05s0077g01150 [Mestre 2017a]; VIT_206s0061g00120 [Mestre 2017a, Mestre 2017b]; VIT_208s0007g06060 [Mestre 2017a, Mestre 2017b]; VIT_205s0077g01150 [Mestre 2017b]; beta-1,3-glucanase [Xu 2016]; GLU [Xu 2016]

Protein in Solanum tuberosum: gluB20-2 (Q70C53) (isoform GLUB20-2) [Witek 2008]; gluB20-2 (Q70C53) (gene gluB20-2) [Wojtkowiak 2012, Wojtkowiak 2013]; gluB20-2 (Q70C53) (cv. Desiree) [Zaslona 2015]
Reaction and mechanism in Solanum tuberosum: laminariheptaose + 3 H2O = laminaritriose + 2 laminaribiose (substrate binding structure and catalytic mechanism, overview) [Wojtkowiak 2013]
Natural substrates and products in Solanum tuberosum: plant endo-1,3-beta-glucanases hydrolyze (1,3)-beta-glucans, with very limited activity towards mixed (1,3,1,4)-beta-glucans and branched (1,3,1,6)-beta-glucans [Wojtkowiak 2013]
Substrates and products in Solanum tuberosum: carboxymethylated curdlan + H2O -> ? [Witek 2008]; carboxymethylated pachyman + H2O -> ? [Witek 2008]; laminarin + H2O -> ? [Witek 2008]; lichenan + H2O -> ? [Witek 2008]; laminarihexose + H2O -> laminaritriose + laminaritetraose (active with the wild-type enzyme, but also the active site mutant E259A, that shows residual activity in the substrate complex crystal and cleaves the substrate in two different ways, generating trisaccharides and tetrasaccharides, mass spectrometry; product: laminaritriose shows higher binding affinity and fully occupies the -1, -2 and -3 sites of the active-site cleft, even at a low molar excess of the substrate. At elevated substrate concentration laminaritetrose also occupies the active site, spanning the opposite sites +1, +2, +3 and +4 of the cleft) [Wojtkowiak 2013]; carboxymethyl curdlan + H2O -> ? [Zaslona 2015]
Specific activity in Solanum tuberosum: 0.08 µmol/min/mg (wild-type, substrate lichenan) [Witek 2008]; 24 µmol/min/mg (mutant C6A, substrate laminarin) [Witek 2008]; 62 µmol/min/mg (mutant C6A, substrate lichenan) [Witek 2008]; 62 µmol/min/mg (wild-type, substrate carboxymethylated pachyman) [Witek 2008]; 82 µmol/min/mg (mutant C6A, substrate carboxymethylated pachyman) [Witek 2008]; 90 µmol/min/mg (wild-type, substrate laminarin) [Witek 2008]; 174 µmol/min/mg (mutant C6A, substrate carboxymethylated curdlan) [Witek 2008]; 484 µmol/min/mg (wild-type, substrate carboxymethylated curdlan) [Witek 2008]; 252 µmol/min/mg (enzyme isolated from culture with aeration at 135 rev/min and stirring at 0.8 vvm, pH 5.6, 28°C) [Zaslona 2015]
Function in Solanum tuberosum: evolution (the enzyme belongs to the glycosyl hydrolase family 17, GH17) [Wojtkowiak 2012]; evolution (the enzyme is a member of plant glycoside hydrolase family 17, GH17) [Wojtkowiak 2013]; the geometry of the active site cleft clearly precludes any (1,4)-beta-glucan topology at the subsites from -3 to +4 and could possibly accommodate beta-1,6-branching only at subsites +1 and +2. The glucose units at subsites -1 and -2 interact with highly conserved protein residues. In contrast, subsites -3, +3 and +4 are variable, suggesting that the mode of glucose binding at these sites may vary between different plant endo-1,3-beta-glucanases. Low substrate affinity is observed at subsites +1 and +2, as manifested by disorder of the glycosyl units there. Structure-function analysis, overview [Wojtkowiak 2013]; physiological function (plant endo-1,3-beta-glucanases are involved in important physiological processes such as defence mechanisms, cell division and flowering. Endo-1,3-beta-glucanases in plants are believed to function as part of a defence mechanism against fungi by hydrolyzing the fungal cell wall, which is built mostly of (1,3)-beta-D-glucans) [Wojtkowiak 2013]
Localisation in Solanum tuberosum: the enzyme has a 23-residue signal peptide at the N-terminus [Wojtkowiak 2012]
Variants in Solanum tuberosum: C6A (significant decrease in activity towards carboxymethyl-curdlan and laminarin, strong increase in activity towards lichenan) [Witek 2008]; E259A (site-directed mutagenesis, substitution of the nucleophilic residue, the active site mutant retains residual endoglucanase activity) [Wojtkowiak 2013]
Subunits in Solanum tuberosum: x * 36500, SDS-PAGE [Zaslona 2015]
Molecular weight in Solanum tuberosum: 36500 Da (x * 36500, SDS-PAGE) [Zaslona 2015]
Storage in Solanum tuberosum: at 28°C, pH 5.6, half-life is 202 h [Zaslona 2015]
Crystal structure in Solanum tuberosum: two different crystal forms: higher density and lower density determined at 1.40 A and 1.26 A resolution, respectively. The crystal structures reveal an unusual packing mode, clearly visible in the LD structure, caused by the presence of the C-terminal His6 tag, which extends from the compact fold of the enzyme molecule and docks in the catalytic cleft of a neighbouring molecule. In this way, an infinite chain of His-tag-linked protein molecules is formed along the c direction. Purified recombinant His-tagged enzyme by hanging drop vapour diffusion method, mixing of 0.0015 ml of 8 mg/ml protein in 20 mM Tris-HCl, pH 8.0, with 0.0015 ml of reservoir solution containing 0.1 M sodium acetate, pH 4.6, 0.2 M ammonium acetate, 25-30% PEG 4000, 21°C, 2 days, X-ray diffraction structure determination and analysis, modelling [Wojtkowiak 2012]; purified recombinant His-tagged mutant E259A in complex with laminarihexose, hanging drop vapour diffusion, mixing of 0.0015 ml of 7 mg/ml protein in 20 mM Tris-HCl, pH 8.0, with 0.0015 ml of reservoir solution containing 0.1 M sodium citrate, pH 5.6, 0.2 M ammonium acetate, 24% PEG 8000, 21°C, 2-7 days, crystals in form of bunched needles, single and larger crystals by use of streak-seeding, X-ray diffraction structure determination and analysis at 1.55-1.68 A, 3G and 7G crystal structures by molecular replacement [Wojtkowiak 2013]
Cloning in Solanum tuberosum: gene gluB20-2, expression in Escherichia coli strain BL21 [Wojtkowiak 2012]; gene gluB20-2, recombinant expression of C-terminally His-tagged mutant E259A in Escherichia coli strain BL21 [Wojtkowiak 2013]; expression in Escherichia coli [Zaslona 2015]
Purification in Solanum tuberosum: recombinant enzyme from Escherichia coli strain BL21 cell-free extract by ammonium sulfate fractionation, anion exchange chromatography, nickel affinity chromatography, and dialysis [Wojtkowiak 2012]; recombinant His-tagged mutant E259A from Escherichia coli strain BL21 to homogeneity [Wojtkowiak 2013]
Application in Solanum tuberosum: synthesis (heterologous 1,3-beta-glucanase production in Escherichia coli is favoured with moderate culture aeration (0.7-0.9 vvm) and moderate stirring (125150 rev/min)) [Zaslona 2015]
Names used in Solanum tuberosum: GLUB20-2 (isoform) [Witek 2008]; endo-1,3-beta-glucanase [Wojtkowiak 2012, Wojtkowiak 2013]; 1,3-beta-glucanase [Wojtkowiak 2013]; GLUB20-2 [Wojtkowiak 2013, Zaslona 2015]

Protein in Flavobacterium dormitator: studied in [Nagasaki 1976]
Natural substrates and products in Flavobacterium dormitator: cell wall glucan + H2O -> reducing sugar + ? (living yeast cells) [Nagasaki 1976]
Substrates and products in Flavobacterium dormitator: (1-3:1-4)-beta-D-glucan + H2O -> ? (lichenan) [Nagasaki 1976]; 3-O-beta-D-Glc-D-Glc-D-Glc + H2O -> ? (releases laminaribiose and glucose) [Nagasaki 1976]; 3-O-beta-D-Glc-D-Glc-D-Glc + H2O -> ? (laminaritriose) [Nagasaki 1976]; 3-O-beta-D-glucopyranosyl-D-glucopyranose + H2O -> beta-D-glucose + D-glucose (laminaribiose) [Nagasaki 1976]; beta-D-glucan + H2O -> ? [Nagasaki 1976]; beta-glucan + H2O -> ? (from yeast) [Nagasaki 1976]; laminarihexaose + H2O -> ? [Nagasaki 1976]; laminarin + H2O -> D-glucose + ? (major products are glucose, laminaribiose, laminaritriose, laminaritetraose and higher liminarioligosaccharides) [Nagasaki 1976]; pachyman + H2O -> ? [Nagasaki 1976]; periodate-oxidized laminarin + H2O -> ? [Nagasaki 1976]
Metals and ions in Flavobacterium dormitator: Mg2+ (15% activation at 1 mM) [Nagasaki 1976]
Activators (+) in Flavobacterium dormitator: Sodium diethyldithiocarbamate (10% activation at 1 mM) [Nagasaki 1976]
Inhibitors (-) in Flavobacterium dormitator: 4-chloromercuribenzoate (45% inhibition at 1 mM) [Nagasaki 1976]; Cu2+ (strong inhibition at 1 mM) [Nagasaki 1976]; EDTA (nearly complete inhibition at 1 mM) [Nagasaki 1976]; Hg2+ (36% inhibition at 1 mM) [Nagasaki 1976]; Iodine (30% inhibition at 1 mM) [Nagasaki 1976]; K3Fe(CN)6 (slight inhibition at 1 mM) [Nagasaki 1976]; KMnO4 (complete inhibition at 1 mM) [Nagasaki 1976]; NaAsO2 (slight inhibition at 1 mM) [Nagasaki 1976]; NaN3 (slight inhibition at 1 mM) [Nagasaki 1976]; Ni2+ (slight inhibition at 1 mM) [Nagasaki 1976]; Pb2+ (59% inhibition at 1 mM) [Nagasaki 1976]; Semicarbazide (slight inhibition at 1 mM) [Nagasaki 1976]; Zn2+ (25% inhibition at 1 mM) [Nagasaki 1976]
KM in Flavobacterium dormitator: for Laminarin (value in mg/ml) [Nagasaki 1976]; for Glucan (value in mg/ml: 1.8) [Nagasaki 1976]; for Laminarihexaose (value in mg/ml: 1.18) [Nagasaki 1976]; for laminaritetraose (value in mg/ml: 2.0) [Nagasaki 1976]; for Laminarin (0.26) [Nagasaki 1976]
Specific activity in Flavobacterium dormitator: 10.1 µmol/min/mg [Nagasaki 1976]
Localisation in Flavobacterium dormitator: extracellular [Nagasaki 1976]
Source tissue in Flavobacterium dormitator: culture filtrate [Nagasaki 1976]
Molecular weight in Flavobacterium dormitator: 17000-20000 Da (SDS-PAGE, gel filtration) [Nagasaki 1976]
pH optimum in Flavobacterium dormitator: 6 [Nagasaki 1976]
Temperature optimum in Flavobacterium dormitator: 50 °C [Nagasaki 1976]
pH stability in Flavobacterium dormitator: 6-9 (stable within) [Nagasaki 1976]
Thermal stability in Flavobacterium dormitator: 60 °C (complete loss of activity above) [Nagasaki 1976]
Purification in Flavobacterium dormitator: partial [Nagasaki 1976]

Protein in Rhizomucor miehei: ENG1 (A0A023I7E1), ENG1 (U5HK45) (ENG1 (A0A023I7E1): gene RmLam81A) [Zhou 2013]; A0A0K0M737 [Qin 2016]
Substrates and products in Rhizomucor miehei: 2 laminaripentaose + H2O -> octasaccharide + ? (transglycosylation activity, product is a linear beta-1,3-octasaccharide containing an intrachain beta-1,6 linkage) [Qin 2016]; curdlan + H2O -> laminaribiose + laminaritriose [Qin 2016]; laminaripentaose + H2O -> laminaritetraose + ? (efficient hydrolytic activity) [Qin 2016]; laminaritetraose + H2O -> laminaritriose + ? (efficient hydrolytic activity) [Qin 2016]; the enzyme hardly cleaves the beta-1,3 linkage in laminaribiose [Qin 2016]; reduced laminarin + H2O -> laminarioligosaccharides [Qin 2016]; reduced laminarin + H2O -> laminaritriose + laminaritetraose + laminari-oligosaccharides (high hydrolytic activity) [Qin 2016]; yeast beta-D-glucan + H2O -> laminaritriose + laminari-oligosaccharides [Qin 2016]
Specific activity in Rhizomucor miehei: 0.115 µmol/min/mg (wild-type, beta-1,3-glucanase activity, pH 5.0, 50°C) [Qin 2016]; 2.45 µmol/min/mg (wild-type, transglycosylation activity, pH 5.0, 50°C) [Qin 2016]; 39.95 µmol/min/mg (mutant E158A, beta-1,3-glucanase activity, pH 5.0, 50°C) [Qin 2016]
Function in Rhizomucor miehei: evolution (the enzyme belongs to the glycosyl hydrolase family 81, GH81, but has a unique structure) [Zhou 2013]; the enzyme monomer consists of an N-terminal beta-sandwich domain, a C-terminal (alpha/alpha)6 domain and an additional domain between them. Glu553 and Glu557 are proposed to serve as the proton donor and basic catalyst, respectively, in a single-displacement mechanism. In addition, Tyr386, Tyr482 and Ser554 possibly contribute to both the position or the ionization state of the basic catalyst Glu557, catalytic cleft and the active site structure, overview [Zhou 2013]
Variants in Rhizomucor miehei: E158A (mutation switches the activity from mainly transglycosylation to beta-1,3-glucanase. Hydrolytic activity toward reduced laminarin is 348.5fold higher than the wild type) [Qin 2016]
Subunits in Rhizomucor miehei: the enzyme monomer consists of an N-terminal beta-sandwich domain, a C-terminal (alpha/alpha)6 domain and an additional domain between them, three-dimensional structure of enzyme RmLam81A domain A, domain B and domain C, overview [Zhou 2013]; x * 31000, SDS-PAGE [Qin 2016]
pH optimum in Rhizomucor miehei: 4.5 [Qin 2016]; 4.5 (mutant E158A) [Qin 2016]
Temperature optimum in Rhizomucor miehei: 55 °C [Qin 2016]; 55 °C (mutant E158A) [Qin 2016]
Temperature range in Rhizomucor miehei: 40-60 °C (the enzyme retains over 50 % of its activity between 40 and 60°C) [Qin 2016]
pH stability in Rhizomucor miehei: 4-8 (the enzyme exhibits good pH stability within the range of pH 4.0-8.0, retaining over 80 % of its activity after 30 min) [Qin 2016]
Thermal stability in Rhizomucor miehei: 50 °C (the enzyme is stable up to 50 °C, with more than 90 % of its activity remaining after 30 min) [Qin 2016]
Crystal structure in Rhizomucor miehei: purified recombinant detagged wild-type and selenomethionine-labeled enzymes, sitting drop vapour diffusion method, mixing of 0.001 ml of 20 mg/ml protein in 20 mM Tris-HCl, pH 8.0, 100 mM NaCl, with 0.001 ml of precipitant solution containing 200 mM Li2SO4, 30% w/v PEG 4000, 100 mM Tris-HCl, pH 8.5, or 160 mM Li2SO4, 24% w/v PEG 4000, 80 mM Tris-HCl, pH 8.5, 6% v/v 2-methyl-2,4-pentanediol, 2-4 weeks, X-ray diffraction structure determination and analysis at 2.0-2.3 A resolution [Zhou 2013]; the overall structure of the Lam81A monomer consists of an N-terminal beta-sandwich domain, a C-terminal (alpha/alpha)6 domain and an additional domain between them. Residues Glu553 and Glu557 are proposed to serve as the proton donor and basic catalyst, respectively, in a single-displacement mechanism. In addition, Tyr386, Tyr482 and Ser554 possibly contribute to both the position or the ionization state of the basic catalyst Glu557 [Zhou 2013]
Cloning in Rhizomucor miehei: DNA and amino acid sequence determination and analysis, sequence comparisons, recombinant expression of His-tagged wild-type and selenomethionine-labeled enzyme in Escherichia coli [Zhou 2013]; expression in Escherichia coli [Zhou 2013]; expressed in Escherichia coli BL21(DE3) cells [Qin 2016]
Purification in Rhizomucor miehei: recombinant His-tagged wild-type and selenomethionine-labeled enzymes from Escherichia coli by nickel affinity chromatography, ultrafiltration, tag cleavage by Bacillus subtilis proteases, and gel filtration [Zhou 2013]; Ni-IDA column chromatography, and Sephacryl S-100 gel filtration [Qin 2016]
Names used in Rhizomucor miehei: endo-beta-1,3-glucanase [Zhou 2013, Qin 2016]; GH family 81 beta-1,3-glucanase [Zhou 2013]; Lam81A [Zhou 2013]; laminarinase [Zhou 2013]; Bgt17AE158A (E158A mutant of family 17 beta-1,3-glucanosyltransferase) [Qin 2016]

Protein in Thermobifida fusca: studied in [McGrath 2009]
Reaction and mechanism in Thermobifida fusca: laminariheptaose + 3 H2O = laminaritriose + 2 laminaribiose (D422, E499 and E503 are involved in catalysis.E499 is the catalytic base, F425 plays a major role in substrate binding possibly mediated by aromatic ring stacking with the sugar substrate) [McGrath 2009]
Substrates and products in Thermobifida fusca: beta-glucan + H2O -> ? [McGrath 2009]; carboxymethylcellulose + H2O -> ? [McGrath 2009]; laminarin + H2O -> ? [McGrath 2009]; lichenan + H2O -> ? [McGrath 2009]; substrate specificities of wild-type and mutant enzymes, overview [McGrath 2009]; pachyman + H2O -> ? [McGrath 2009]
KM in Thermobifida fusca: kinetics of wild-type and mutant enzymes, overview [McGrath 2009]
Specific activity in Thermobifida fusca: substrate specificities of wild-type and mutant enzymes, overview [McGrath 2009]
Variants in Thermobifida fusca: D422A (site-directed mutagenesis, the mutant enzyme shows altered activity with polysaccharide substrates compared with the wild-type enzyme) [McGrath 2009]; D422E (site-directed mutagenesis, the mutant enzyme shows altered activity with polysaccharide substrates compared with the wild-type enzyme) [McGrath 2009]; D424A (site-directed mutagenesis, the mutant enzyme shows altered activity with polysaccharide substrates compared with the wild-type enzyme) [McGrath 2009]; D424H (site-directed mutagenesis, the mutation alters the substrate specificity by increasing the rate of cleavage of mixed-linkage beta-glucan and carboxymethylcellulose 60fold and 16fold, respectively, compared to the wild-type enzyme) [McGrath 2009]; D424H/S501A (site-directed mutagenesis, the mutant enzyme shows altered activity with polysaccharide substrates compared with the wild-type enzyme) [McGrath 2009]; E499A (site-directed mutagenesis, the mutant enzyme shows altered activity with polysaccharide substrates compared with the wild-type enzyme) [McGrath 2009]; E499D (site-directed mutagenesis, the mutant enzyme shows altered activity with polysaccharide substrates compared with the wild-type enzyme) [McGrath 2009]; E503A (site-directed mutagenesis, the mutant enzyme shows altered activity with polysaccharide substrates compared with the wild-type enzyme) [McGrath 2009]; E503D (site-directed mutagenesis, the mutant enzyme shows altered activity with polysaccharide substrates compared with the wild-type enzyme) [McGrath 2009]; F425A (site-directed mutagenesis, the mutant enzyme shows altered activity with polysaccharide substrates compared with the wild-type enzyme) [McGrath 2009]; F425Y (site-directed mutagenesis, the mutant enzyme shows altered activity with polysaccharide substrates compared with the wild-type enzyme) [McGrath 2009]; H423A (site-directed mutagenesis, the mutant enzyme shows altered activity with polysaccharide substrates compared with the wild-type enzyme) [McGrath 2009]; H426A (site-directed mutagenesis, the mutant enzyme shows altered activity with polysaccharide substrates compared with the wild-type enzyme) [McGrath 2009]; N421A (site-directed mutagenesis, the mutant enzyme shows altered activity with polysaccharide substrates compared with the wild-type enzyme) [McGrath 2009]; S500A (site-directed mutagenesis, the mutant enzyme shows altered activity with polysaccharide substrates compared with the wild-type enzyme) [McGrath 2009]
Variants in Thermobifida fusca: S501A (site-directed mutagenesis, the mutant enzyme shows altered activity with polysaccharide substrates compared with the wild-type enzyme) [McGrath 2009]; S502A (site-directed mutagenesis, the mutant enzyme shows altered activity with polysaccharide substrates compared with the wild-type enzyme) [McGrath 2009]; W404A (site-directed mutagenesis, the mutant enzyme shows altered activity with polysaccharide substrates compared with the wild-type enzyme) [McGrath 2009]; W444A (site-directed mutagenesis, the mutant enzyme shows altered activity with polysaccharide substrates compared with the wild-type enzyme) [McGrath 2009]; Y427A (site-directed mutagenesis, the mutant enzyme shows altered activity with polysaccharide substrates compared with the wild-type enzyme) [McGrath 2009]
pH optimum in Thermobifida fusca: 6.8 (assay at) [McGrath 2009]
Temperature optimum in Thermobifida fusca: 50 °C (assay at) [McGrath 2009]
Cloning in Thermobifida fusca: expression of wild-type and mutant Lam81A in Escherichia coli strain BL21 [McGrath 2009]
Names used in Thermobifida fusca: beta-1,3-glucanase [McGrath 2009]; Lam81A [McGrath 2009]; Lam81A is a single domain family 81 beta-1,3-endoglucanase [McGrath 2009]

Protein in Rhizoctonia solani: differentiation into lytic and non-lytic endo-(1-3)-beta-glucanases against yeast cell walls, three lytic forms, L-1, L-2 and L-4, two non-lytic forms, N-1and N-2 [Usui 1985]; studied in [Vijayendra 2009]
Substrates and products in Rhizoctonia solani: pachyman + H2O -> ? (insoluble pachyman, more affinity than on soluble, short-chain pachyman, forms L-1 and L-2 release predominantly pentaose, form L-4 yields a mixture from biose to heptaose) [Usui 1985]; short-chain pachyman + H2O -> ? (low affinity) [Usui 1985]; curdlan + H2O -> D-glucose + laminaritriose + laminaribiose [Vijayendra 2009]; laminarin + H2O -> D-glucose + laminaribiose (more specific for compounds having beta-1,3-glucosidic linkages) [Vijayendra 2009]; laminaripentaose + H2O -> D-glucose + laminaritriose + laminaribiose (more specific for compounds having beta-1,3-glucosidic linkages) [Vijayendra 2009]; laminaritetraose + H2O -> D-glucose + ? (more specific for compounds having beta-1,3-glucosidic linkages) [Vijayendra 2009]; laminaritriose + H2O -> D-glucose + ? (more specific for compounds having beta-1,3-glucosidic linkages) [Vijayendra 2009]; enzyme does not hydrolyze beta-1,4 linkages present in cellooligosaccharides such as cellobiose, cellotriose, cellotetraose and cellopentaose [Vijayendra 2009]
Inhibitors (-) in Rhizoctonia solani: 2-mercaptoethanol (1 mM concentration, activity loss 49%) [Vijayendra 2009]; EDTA (1 mM concentration, activity loss 28%) [Vijayendra 2009]; cobalt and ferric ions do not inhibit enzyme activity, ions of magnesium, zinc, copper, calcium, nickel and manganese show a remaining activity between 65 and 90% [Vijayendra 2009]
KM in Rhizoctonia solani: for Laminarin (the apparent KM for the purified enzyme is 0.78 mg/ml) [Vijayendra 2009]
Specific activity in Rhizoctonia solani: 51 µmol/min/mg (form L-4) [Usui 1985]; 99 µmol/min/mg (form L-1) [Usui 1985]; 217 µmol/min/mg (form L-2) [Usui 1985]; 0.26 µmol/min/mg (more specific for compounds having beta-1,3-glucosidic linkages) [Vijayendra 2009]
Source tissue in Rhizoctonia solani: culture filtrate [Usui 1985]; commercial preparation [Vijayendra 2009]
Molecular weight in Rhizoctonia solani: 12500-20000 Da (form L-4, SDS-PAGE, gel filtration) [Usui 1985]; 15000-23000 Da (form L-2, SDS-PAGE, gel filtration) [Usui 1985]; 16000-22000 Da (form L-1, SDS-PAGE, gel filtration) [Usui 1985]; 62000 Da (SDS-PAGE) [Vijayendra 2009]
pH optimum in Rhizoctonia solani: 5 [Vijayendra 2009]
pH range in Rhizoctonia solani: 3-7 [Vijayendra 2009]
Temperature optimum in Rhizoctonia solani: 40 °C [Vijayendra 2009]
Temperature range in Rhizoctonia solani: 30-60 °C [Vijayendra 2009]
pI in Rhizoctonia solani: 4.5 [Vijayendra 2009]
pH stability in Rhizoctonia solani: 3-7 (more than 90% activity is retained after 20 h of incubation at 25°C) [Vijayendra 2009]
Thermal stability in Rhizoctonia solani: 60 °C (enzyme completely becomes inactive beyond 60°C) [Vijayendra 2009]
Stability in Rhizoctonia solani: The enzyme purified is found to be highly stable between 30 and 40°C for 1 h in citrate-phosphate buffer (pH 7.0) [Vijayendra 2009]
Purification in Rhizoctonia solani: to homogeneity, three forms separated, L-1, L-2 and L-4, chromatography steps, affinity chromatography [Usui 1985]; ammonium sulfate precipitation, ion-exchange and gel filtration [Vijayendra 2009]
Names used in Rhizoctonia solani: exo-beta-1,3-glucanase [Vijayendra 2009]

Protein in Coprinopsis cinerea: CC1G_04051 (A8NVR5) [Zhou 2015]; CC1G_01665 (A8N2G5) [Wang 2017]
Substrates and products in Coprinopsis cinerea: barley beta-glucan + H2O -> ? [Zhou 2015]; laminarihexaose + H2O -> ? [Zhou 2015]; laminaripentaose + H2O -> ? [Zhou 2015]; laminaritetraose + H2O -> 2 laminaribiose [Zhou 2015]; laminaritriose + H2O -> D-glucose + laminaribiose [Zhou 2015]; no substrates: laminaribiose, pustulan, carboxymethyl cellulose [Zhou 2015]; barley beta-glucan + H2O -> ? (highest activity) [Wang 2017]; carboxymethyl-pachyman + H2O -> ? [Wang 2017]; laminarin + H2O -> ? (lowest activity) [Wang 2017]; the enzyme does not act on substrates containing only beta-1,4-glycosidic bondas (like carboxymethyl cellulose) or beta-1,6-glycosidic bonds (like pustulan) [Wang 2017]; periodate-oxidized laminarin + H2O -> ? [Wang 2017]
Specific activity in Coprinopsis cinerea: 1486 µmol/min/mg (substrate barley beta-glucan, pH 6.0, 37°C) [Zhou 2015]; 2690 µmol/min/mg (substrate laminarihexaose, pH 6.0, 37°C) [Zhou 2015]; 3094 µmol/min/mg (substrate laminaripentaose, pH 6.0, 37°C) [Zhou 2015]; 3273 µmol/min/mg (substrate laminaritetraose, pH 6.0, 37°C) [Zhou 2015]; 3757 µmol/min/mg (substrate laminaritriose, pH 6.0, 37°C) [Zhou 2015]
Function in Coprinopsis cinerea: physiological function (Coprinopsis cinerea fruiting bodies produce three glucanases. The endo-1,3-beta-glucanase hydrolyzes internal glycosidic bonds of laminarin to generate 1,3-beta-oligosaccharides of various lengths, the exo-1,3-beta-glucanase cleaves the longer-chain laminarioligosaccharides into short-chain disaccharides, laminaribiose and gentiobiose, and the 1,3-beta-glucosidase further hydrolyzes laminaribiose to glucose) [Zhou 2015]
Source tissue in Coprinopsis cinerea: fruit body [Zhou 2015, Wang 2017]; mycelium [Wang 2017]
Subunits in Coprinopsis cinerea: x * 45000, SDS-PAGE [Zhou 2015]; x * 60000, SDS-PAGE [Wang 2017]
Molecular weight in Coprinopsis cinerea: 45000 Da (x * 45000, SDS-PAGE) [Zhou 2015]
pH optimum in Coprinopsis cinerea: 6 [Wang 2017]
pH range in Coprinopsis cinerea: 5-7 (the enzyme retains more than 70% activity between pH 5.0 and 7.0) [Wang 2017]
Temperature optimum in Coprinopsis cinerea: 60 °C [Wang 2017]
pH stability in Coprinopsis cinerea: 4-6 (the enzyme retains more than 60% activity between pH 4.0 and 6.0 after 30 min incubation) [Wang 2017]
Thermal stability in Coprinopsis cinerea: 20-40 °C (the enzyme can maintain its stability up to 40°C, while when the temperature is at 50°C or above, the activityof the enzyme decreases dramatically) [Wang 2017]
Cloning in Coprinopsis cinerea: expressed in Pichia pastoris GS115 cells [Wang 2017]
Purification in Coprinopsis cinerea: Ni-NTA resin column chromatography, and Superdex 200 gel filtration [Wang 2017]
Names used in Coprinopsis cinerea: CC1G_04051 [Zhou 2015]; Eng [Zhou 2015]; endo-beta-1,3(4)-glucanase [Wang 2017]; ENG16A [Wang 2017]

References:
[Usui 1985] Usui, T.; Totani, K.; Totsuka, A.; Oguchi, M. Purification of endo-(1-3)-beta-D-glucanases lysing yeast cell walls from Rhizoctonia solani (1985), Biochim. Biophys. Acta, 840, 255-263.
[Nagasaki 1976] Nagasaki, S.; Nishioka, Y.; Mori, H.; Yamamato, S. Purification and properties of lytic beta-1,3-glucanase from Flavobacterium dormitator var. glucanolyticae (1976), Agric. Biol. Chem., 40, 1059-1067.
[Witek 2008] Witek, A.I.; Witek, K.; Hennig, J. Conserved Cys residue influences catalytic properties of potato endo-(1-->3)-beta-glucanase GLUB20-2 (2008), Acta Biochim. Pol., 55, 791-797.
[Vijayendra 2009] Vijayendra, S.V.; Kashiwagi, Y. Characterization of a new acid stable exo-beta-1,3-glucanase of Rhizoctonia solani and its action on microbial polysaccharides (2009), Int. J. Biol. Macromol., 44, 92-97.
[McGrath 2009] McGrath, C.; Vuong, T.; Wilson, D. Site-directed mutagenesis to probe catalysis by a Thermobifida fusca beta-1,3-glucanase (Lam81A) (2009), Protein Eng. Des. Sel., 22, 375-382.
[Wojtkowiak 2012] Wojtkowiak, A.; Witek, K.; Hennig, J.; Jaskolski, M. Two high-resolution structures of potato endo-1,3-beta-glucanase reveal subdomain flexibility with implications for substrate binding (2012), Acta Crystallogr. Sect. D, 68, 713-723.
[Zhou 2013] Zhou, P.; Chen, Z.; Yan, Q.; Yang, S.; Hilgenfeld, R.; Jiang, Z. The structure of a glycoside hydrolase family 81 endo-?-1,3-glucanase. (2013), Acta Crystallogr. Sect. D, 69, 2027-2038.
[Wojtkowiak 2013] Wojtkowiak, A.; Witek, K.; Hennig, J.; Jaskolski, M. Structures of an active-site mutant of a plant 1,3-beta-glucanase in complex with oligosaccharide products of hydrolysis (2013), Acta Crystallogr. Sect. D, 69, 52-62.
[Zaslona 2015] Zaslona, H.; Trusek-Holownia, A.; Radosinski, L.; Hennig, J. Optimization and kinetic characterization of recombinant 1,3-beta-glucanase production in Escherichia coli K-12 strain BL21/pETSD10 - a bioreactor scale study (2015), Lett. Appl. Microbiol., 61, 36-43.
[Zhou 2015] Zhou, Y.; Zhang, W.; Liu, Z.; Wang, J.; Yuan, S. Purification, characterization and synergism in autolysis of a group of 1,3-beta-glucan hydrolases from the pilei of Coprinopsis cinerea fruiting bodies (2015), Microbiology, 161, 1978-1989.
[Mestre 2017a] Mestre, P.; Arista, G.; Piron, M.C.; Rustenholz, C.; Ritzenthaler, C.; Merdinoglu, D.; Chich, J.F. Identification of a Vitis vinifera endo-beta-1,3-glucanase with antimicrobial activity against Plasmopara viticola (2017), Mol. Plant Pathol., 18, 708-719.
[Qin 2016] Qin, Z.; Yan, Q.; Yang, S.; Jiang, Z. Modulating the function of a beta-1,3-glucanosyltransferase to that of an endo-beta-1,3-glucanase by structure-based protein engineering (2016), Appl. Microbiol. Biotechnol., 100, 1765-1776 .
[Wang 2017] Wang, J.; Kang, L.; Liu, Z.; Yuan, S. Gene cloning, heterologous expression and characterization of a Coprinopsis cinerea endo-beta-1,3(4)-glucanase (2017), Fungal Biol., 121, 61-68 .
[Mestre 2017b] Mestre, P.; Arista, G.; Piron, M.C.; Rustenholz, C.; Ritzenthaler, C.; Merdinoglu, D.; Chich, J.F. Identification of a Vitis vinifera endo-beta-1,3-glucanase with antimicrobial activity against Plasmopara viticola (2017), Mol. Plant Pathol., 18, 708-719 .
[Xu 2016] Xu, A.; Zhan, J.; Huang, W. Combined elicitation of chitosan and ultraviolet C enhanced stilbene production and expression of chitinase and beta-1,3-glucanase in Vitis vinifera cell suspension cultures (2016), Plant Cell Tissue Organ Cult., 124, 105-117 .